Disease: Neuronal migration disorder
KEGG disease H01835
Category: Congenital malformation

Neuronal migration disorders (NMD) are developmental malformations of the cerebral hemispheres, frequently associated with severe epilepsy. They can be defined as cerebral malformations characterised by malpositioning and faulty differentiation of cortical grey matter. Neuronal positioning is an integral part of the coordinated steps comprising neural circuit formation in embryonic and neonatal development. Correct positioning of neurons by normal migration plays a critical role in establishing cognitive functions and emotion. The causes of brain malformations associated with positioning and migration defects are varied and include genetic mutations and environmental toxins. Studies of neuronal migration disorders have progressed due to advances in molecular genetics and brain magnetic resonance imaging.

Networks:
HH signaling (nt06501)

Subgroups:
Lissencephaly
Periventricular nodular heterotopia
Band heterotopia
Polymicrogyria
Schizencephaly
Porencephaly
Acrocallosal syndrome

Classification:
Human diseases in ICD-11 classification > 20 Developmental anomalies > Structural developmental anomalies primarily affecting one body system > Structural developmental anomalies of the nervous system > LA05  Cerebral structural developmental anomalies
Pathway-based classification of diseases > Signal transduction > nt06501  HH signaling

Cross-references:
ICD-11: LA05.5
MeSH: D054081

References:
Copp AJ and Harding BN. Neuronal migration disorders in humans and in mouse models--an overview. Epilepsy Res 36:133-41 (1999) doi:10.1016/S0920-1211(99)00047-9
Moffat JJ et al. Genes and brain malformations associated with abnormal neuron positioning. Mol Brain 8:72 (2015) doi:10.1186/s13041-015-0164-4
Moon HM and Wynshaw-Boris A. Cytoskeleton in action: lissencephaly, a neuronal migration disorder. Wiley Interdiscip Rev Dev Biol 2:229-45 (2013) doi:10.1002/wdev.67
